2''-galloylhyperin
Mus musculus, Comparative Toxicogenomics Database, MeSH C087939

Interactions in context:
- 2''-galloylhyperin inhibits the reaction [lipopolysaccharide, E coli O55-B5 results in increased expression of CXCL1 protein] (PMID 30849337)
- 2''-galloylhyperin inhibits the reaction [lipopolysaccharide, E coli O55-B5 results in increased expression of CXCL2 protein] (PMID 30849337)
- 2''-galloylhyperin promotes the reaction [lipopolysaccharide, E coli O55-B5 results in increased expression of HMOX1 protein] (PMID 30849337)
- 2''-galloylhyperin inhibits the reaction [lipopolysaccharide, E coli O55-B5 results in increased expression of IL6 protein] (PMID 30849337)
- 2''-galloylhyperin inhibits the reaction [lipopolysaccharide, E coli O55-B5 results in increased phosphorylation of MAPK1 protein] (PMID 30849337)
- 2''-galloylhyperin inhibits the reaction [lipopolysaccharide, E coli O55-B5 results in increased phosphorylation of MAPK3 protein] (PMID 30849337)
- 2''-galloylhyperin inhibits the reaction [lipopolysaccharide, E coli O55-B5 results in increased activity of MPO protein] (PMID 30849337)
- 2''-galloylhyperin promotes the reaction [lipopolysaccharide, E coli O55-B5 results in increased expression of NFE2L2 protein] (PMID 30849337)
- 2''-galloylhyperin inhibits the reaction [lipopolysaccharide, E coli O55-B5 results in decreased expression of NFKBIA protein] (PMID 30849337)
- 2''-galloylhyperin inhibits the reaction [lipopolysaccharide, E coli O55-B5 results in increased phosphorylation of and affects the localization of RELA protein] (PMID 30849337)
- 2''-galloylhyperin inhibits the reaction [lipopolysaccharide, E coli O55-B5 results in increased expression of TNF protein] (PMID 30849337)

Effects on cell and tissue processes:
- 2''-galloylhyperin inhibits the reaction [lipopolysaccharide, E coli O55-B5 results in decreased glutathione peroxidase activity], in Lung (PMID 30849337)
- 2''-galloylhyperin inhibits the reaction [lipopolysaccharide, E coli O55-B5 results in increased leukocyte migration involved in inflammatory response], in Lung (PMID 30849337)
- 2''-galloylhyperin inhibits the reaction [lipopolysaccharide, E coli O55-B5 results in increased lipid catabolic process], in Lung (PMID 30849337)
- 2''-galloylhyperin inhibits the reaction [lipopolysaccharide, E coli O55-B5 results in decreased superoxide dismutase activity], in Lung (PMID 30849337)
